Pathway figure: Schematic visualization of our hypothesis
Paper: ‘Hotspots’ of Antigen Presentation Revealed by Human Leukocyte Antigen Ligandomics for Neoantigen Prioritization. Markus Müller, et al. Front Immunol. 2017;8:1367. PMC5654951, F3
Text mining of the figure suggests these Homo sapiens genes: RAD1, RAD9A, HUS1, TAP1, ABCB9, TAP2

Caption: Schematic visualization of our hypothesis. In cancer or upon infection, professional antigen-presenting cells take up antigens released by dying cells, degrade them in the endosome-lysosome compartments, and present their longer peptides as either HLA-II or HLA-I peptides in a proteasome-independent manner. In addition, shorter HLA-I peptides are presented via the conventional proteasome-dependent class I pathway. In case cells are directly infected with intracellular pathogens or at steady state conditions, autophagy may similarly lead to the presentation of longer peptides, from the pathogens or from the self proteome, including as HLA-I.
